MNXR136262: anteisoheptadecanoyl-Phosphatidylglycerophosphate phosphohydrolase

Reaction: Dianteisoheptadecanoylphosphatidylglycerophosphate (MNXM11358) + H2O (WATER) = Dianteisoheptadecanoylphosphatidylglycerol (MNXM5124) + phosphate (MNXM9)
Not balanced or not checked.
EC numbers: 3.1.3.27 (phosphatidylglycerophosphatase)

The same reaction in each source database:
- ModelSEED rxn10266 (anteisoheptadecanoyl-Phosphatidylglycerophosphate phosphohydrolase): H2O + Dianteisoheptadecanoylphosphatidylglycerophosphate = Phosphate + H+ + Dianteisoheptadecanoylphosphatidylglycerol
